Reaction: H2O + Benzoyl-Val-Gly-Arg-p-nitroanilide <-> 4-Nitroaniline + Benzoyl-Val-Gly-Arg (SABIO-RK)

Trimeresurus albolabris: Serine endopeptidases (EC 3.4.21), P0DJF4. Source: Isolation and characterization of the thrombin-like enzyme from Cryptelytrops albolabris (white-lipped tree viper) venom (PMID 21983189).
  - H2O + Benzoyl-Val-Gly-Arg-p-nitroanilide => Benzoyl-Val-Gly-Arg + 4-Nitroaniline; tissue venom; Km(Benzoyl-Val-Gly-Arg-p-nitroanilide) 0.00031 M, kcat/Km(Benzoyl-Val-Gly-Arg-p-nitroanilide) 1160 M^-1 s^-1, kcat 0.35 s^-1